Equation: pyridoxal + ATP = pyridoxal 5'-phosphate + ADP + H(+)
Left side:
- pyridoxal: CHEBI:17310; formula C8H9NO3, charge 0; SMILES Cc1ncc(CO)c(C=O)c1O
- ATP [ATP(4−)]: CHEBI:30616; formula C10H12N5O13P3, charge -4; SMILES Nc1ncnc2c1ncn2[C@@H]1O[C@H](COP(=O)([O-])OP(=O)([O-])OP(=O)([O-])[O-])[C@@H](O)[C@H]1O
Right side:
- pyridoxal 5'-phosphate [pyridoxal 5'-phosphate(2−)]: CHEBI:597326; formula C8H8NO6P, charge -2; SMILES Cc1ncc(COP(=O)([O-])[O-])c(C=O)c1O
- ADP [ADP(3−)]: CHEBI:456216; formula C10H12N5O10P2, charge -3; SMILES Nc1ncnc2c1ncn2[C@@H]1O[C@H](COP(=O)([O-])OP(=O)([O-])[O-])[C@@H](O)[C@H]1O
- H(+) [hydron]: CHEBI:15378; formula H, charge 1; SMILES [H+]
Reaction SMILES (left to right): [H]C(=O)C1=C(CO)C=NC(C)=C1O.NC1=NC=NC2=C1N=CN2[C@@H]1O[C@H](COP(=O)([O-])OP(=O)([O-])OP(=O)([O-])[O-])[C@@H](O)[C@H]1O>>[H]C(=O)C1=C(COP(=O)([O-])[O-])C=NC(C)=C1O.NC1=NC=NC2=C1N=CN2[C@@H]1O[C@H](COP(=O)([O-])OP(=O)([O-])[O-])[C@@H](O)[C@H]1O.[H+]
Status: approved, chemically balanced.

Enzymes curated in Swiss-Prot (118 proteins, 104 organisms):
- Arabidopsis thaliana (Mouse-ear cress): PK (Q8W1X2; experimental; PMID:12244454)
- Bacillus subtilis (strain 168): pdxK (P39610; experimental; PMID:14973012)
- Bombyx mori (Silk moth): Pdxk (Q1PCB1; physiological direction left-to-right; experimental; PMID:17707212, PMID:22079857)
- Dictyostelium discoideum (Social amoeba): pykA (Q55EK9; physiological direction left-to-right; experimental; PMID:10930737)
- Escherichia coli (strain K12): pdxK (P40191; experimental; PMID:15249053, PMID:9537380); pdxY (P77150; experimental; PMID:15249053, PMID:9537380)
- Homo sapiens (Human): PDXK (O00764; physiological direction left-to-right; experimental; PMID:10987144, PMID:17766369, PMID:19351586, PMID:31187503, PMID:9099727)
- Sus scrofa (Pig): PDXK (O46560; physiological direction left-to-right; experimental; PMID:9924807)
- Actinobacillus pleuropneumoniae serotype 5b (strain L20): pdxY (A3N2D3; by sequence model)
- Actinobacillus pleuropneumoniae serotype 7 (strain AP76): pdxY (B3H2H2; by sequence model)
- Actinobacillus succinogenes (strain ATCC 55618 / DSM 22257 / CCUG 43843 / 130Z): pdxY (A6VNE5; by sequence model)
- Aliivibrio fischeri (strain ATCC 700601 / ES114) (Vibrio fischeri): pdxY (Q5E345; by sequence model)
- Bordetella avium (strain 197N): pdxK (Q2L1P5; by sequence model)
- Bordetella bronchiseptica (strain ATCC BAA-588 / NCTC 13252 / RB50) (Alcaligenes bronchisepticus): pdxK (Q7WII1; by sequence model)
- Bordetella parapertussis (strain 12822 / ATCC BAA-587 / NCTC 13253): pdxK (Q7W6K7; by sequence model)
- Bordetella pertussis (strain Tohama I / ATCC BAA-589 / NCTC 13251): pdxK (Q7VYK4; by sequence model)
- Bos taurus (Bovine): PDXK (Q0II59; physiological direction left-to-right; by similarity)
- Burkholderia lata (strain ATCC 17760 / DSM 23089 / LMG 22485 / NCIMB 9086 / R18194 / 383): pdxY (Q39I40; by sequence model)
- Burkholderia mallei (strain ATCC 23344): pdxY (Q62LP6; by sequence model)
- Burkholderia orbicola (strain AU 1054): pdxY (Q1BXQ7; by sequence model)
- Burkholderia pseudomallei (strain 1710b): pdxY (Q3JQA6; by sequence model)
- Burkholderia pseudomallei (strain K96243): pdxY (Q63SC2; by sequence model)
- Burkholderia thailandensis (strain ATCC 700388 / DSM 13276 / CCUG 48851 / CIP 106301 / E264): pdxY (Q2SXQ4; by sequence model)
- Caenorhabditis elegans: pdxk-1 (O01824; by similarity)
- Corynebacterium diphtheriae (strain ATCC 700971 / NCTC 13129 / Biotype gravis): pdxY (Q6NG19; by sequence model)
- Cupriavidus metallidurans (strain ATCC 43123 / DSM 2839 / NBRC 102507 / CH34) (Ralstonia metallidurans): pdxK (Q1LFU5; by sequence model)
- Deinococcus geothermalis (strain DSM 11300 / CIP 105573 / AG-3a): pdxY (Q1J237; by sequence model)
- Deinococcus radiodurans (strain ATCC 13939 / DSM 20539 / JCM 16871 / CCUG 27074 / LMG 4051 / NBRC 15346 / NCIMB 9279 / VKM B-1422 / R1): pdxY (Q9RYX0; by sequence model)
- Escherichia coli (strain 55989 / EAEC): pdxK (B7LCG3; by sequence model)
- Escherichia coli (strain ATCC 8739 / DSM 1576 / NBRC 3972 / NCIMB 8545 / WDCM 00012 / Crooks): pdxK (B1IX53; by sequence model)
- Escherichia coli (strain K12 / DH10B): pdxK (B1XA89; by sequence model)
- Escherichia coli (strain K12 / MC4100 / BW2952): pdxK (C4ZVU9; by sequence model)
- Escherichia coli (strain SE11): pdxK (B6I4Z5; by sequence model)
- Escherichia coli (strain SMS-3-5 / SECEC): pdxK (B1LML3; by sequence model)
- Escherichia coli (strain UTI89 / UPEC): pdxK (Q1R8V2; by sequence model); pdxY (Q1RBF9; by sequence model)
- Escherichia coli O127:H6 (strain E2348/69 / EPEC): pdxK (B7UGB9; by sequence model)
- Escherichia coli O139:H28 (strain E24377A / ETEC): pdxK (A7ZPL9; by sequence model)
- Escherichia coli O157:H7: pdxY (Q8X649; by sequence model); pdxK (Q8XBL0; by sequence model)
- Escherichia coli O157:H7 (strain EC4115 / EHEC): pdxK (B5YZW5; by sequence model)
- Escherichia coli O17:K52:H18 (strain UMN026 / ExPEC): pdxK (B7N609; by sequence model)
- Escherichia coli O1:K1 / APEC: pdxK (A1ADT5; by sequence model)
- Escherichia coli O45:K1 (strain S88 / ExPEC): pdxK (B7MHS2; by sequence model)
- Escherichia coli O6:H1 (strain CFT073 / ATCC 700928 / UPEC): pdxK (Q8FFB5; by sequence model); pdxY (Q8FH89; by sequence model)
- Escherichia coli O6:K15:H31 (strain 536 / UPEC): pdxK (Q0TF48; by sequence model); pdxY (Q0THJ1; by sequence model)
- Escherichia coli O7:K1 (strain IAI39 / ExPEC): pdxK (B7NPV5; by sequence model)
- Escherichia coli O8 (strain IAI1): pdxK (B7M6S8; by sequence model)
- Escherichia coli O81 (strain ED1a): pdxK (B7MY71; by sequence model)
- Escherichia coli O9:H4 (strain HS): pdxK (A8A2R4; by sequence model)
- Escherichia fergusonii (strain ATCC 35469 / DSM 13698 / CCUG 18766 / IAM 14443 / JCM 21226 / LMG 7866 / NBRC 102419 / NCTC 12128 / CDC 0568-73): pdxK (B7LL66; by sequence model)
- Granulibacter bethesdensis (strain ATCC BAA-1260 / CGDNIH1): pdxY (Q0BSF0; by sequence model)
- Haemophilus influenzae (strain ATCC 51907 / DSM 11121 / KW20 / Rd): pdxY (P44690; by sequence model)
- Haemophilus influenzae (strain PittEE): pdxY (A5UA83; by sequence model)
- Histophilus somni (strain 129Pt) (Haemophilus somnus): pdxY (Q0I3D2; by sequence model)
- Histophilus somni (strain 2336) (Haemophilus somnus): pdxY (B0UUD2; by sequence model)
- Leifsonia xyli subsp. xyli (strain CTCB07): pdxY (Q6AFC1; by sequence model)
- Mannheimia succiniciproducens (strain KCTC 0769BP / MBEL55E): pdxY (Q65UE8; by sequence model)
- Mus musculus (Mouse): Pdxk (Q8K183; physiological direction left-to-right; by similarity)
- Ovis aries (Sheep): PDXK (P82197; physiological direction left-to-right; by similarity)
- Paraburkholderia phymatum (strain DSM 17167 / CIP 108236 / LMG 21445 / STM815) (Burkholderia phymatum): pdxY (B2JCI0; by sequence model)
- Paraburkholderia xenovorans (strain LB400): pdxY (Q141E8; by sequence model)
- Pasteurella multocida (strain Pm70): pdxY (Q9CNY1; by sequence model)
- Pectobacterium atrosepticum (strain SCRI 1043 / ATCC BAA-672) (Erwinia carotovora subsp. atroseptica): pdxY (Q6D5V1; by sequence model)
- Photobacterium profundum (strain SS9): pdxY (Q6LP62; by sequence model)
- Photorhabdus laumondii subsp. laumondii (strain DSM 15139 / CIP 105565 / TT01) (Photorhabdus luminescens subsp. laumondii): pdxY (Q7N3W7; by sequence model)
- Proteus mirabilis: pdxY (Q51892; by sequence model)
- Pseudomonas aeruginosa (strain ATCC 15692 / DSM 22644 / CIP 104116 / JCM 14847 / LMG 12228 / 1C / PRS 101 / PAO1): pdxY (Q9HT57; by sequence model)
- Pseudomonas aeruginosa (strain LESB58): pdxY (B7V753; by sequence model)
- Pseudomonas aeruginosa (strain UCBPP-PA14): pdxY (Q02DJ3; by sequence model)
- Pseudomonas entomophila (strain DSM 28517 / CCUG 61470 / CECT 7985 / L48): pdxY (Q1I2L8; by sequence model)
- Pseudomonas fluorescens (strain ATCC BAA-477 / NRRL B-23932 / Pf-5): pdxY (Q4K3F6; by sequence model)
- Pseudomonas fluorescens (strain Pf0-1): pdxY (Q3K4B8; by sequence model)
- Pseudomonas fluorescens (strain SBW25): pdxY (C3K4G7; by sequence model)
- Pseudomonas paraeruginosa (strain DSM 24068 / PA7) (Pseudomonas aeruginosa (strain PA7)): pdxY (A6VEZ4; by sequence model)
- Pseudomonas putida (strain ATCC 47054 / DSM 6125 / CFBP 8728 / NCIMB 11950 / KT2440): pdxY (Q88C26; by sequence model)
- Pseudomonas putida (strain ATCC 700007 / DSM 6899 / JCM 31910 / BCRC 17059 / LMG 24140 / F1): pdxY (A5WB73; by sequence model)
- Pseudomonas putida (strain GB-1): pdxY (B0KR83; by sequence model)
- Pseudomonas putida (strain W619): pdxY (B1JFM7; by sequence model)
- Pseudomonas savastanoi pv. phaseolicola (strain 1448A / Race 6) (Pseudomonas syringae pv. phaseolicola (strain 1448A / Race 6)): pdxY (Q48BL6; by sequence model)
- Pseudomonas syringae pv. syringae (strain B728a): pdxY (Q4ZL75; by sequence model)
- Pseudomonas syringae pv. tomato (strain ATCC BAA-871 / DC3000): pdxY (Q87TZ6; by sequence model)
- Rattus norvegicus (Rat): Pdxk (O35331; physiological direction left-to-right; by similarity)
- Rubrobacter xylanophilus (strain DSM 9941 / JCM 11954 / NBRC 16129 / PRD-1): pdxY (Q1AYE5; by sequence model)
- Saccharomyces cerevisiae (strain ATCC 204508 / S288c) (Baker's yeast): BUD16 (P39988); BUD17 (P53727)
- Salmonella choleraesuis (strain SC-B67): pdxK (Q57LS3; by sequence model); pdxY (Q57PI7; by sequence model)
- Salmonella paratyphi A (strain ATCC 9150 / SARB42): pdxY (Q5PIK8; by sequence model); pdxK (Q5PNC8; by sequence model)
- Salmonella typhi: pdxK (Q8Z4W1; by sequence model); pdxY (Q8Z6Q3; by similarity)
- Salmonella typhimurium (strain LT2 / SGSC1412 / ATCC 700720): pdxK (P40192; by sequence model); pdxY (Q8ZPM8; by sequence model)
- Schizosaccharomyces pombe (strain 972 / ATCC 24843) (Fission yeast): SPAC6F6.11c (O14242); SPCC18.10 (O74860)
- Shigella boydii serotype 18 (strain CDC 3083-94 / BS512): pdxK (B2TX08; by sequence model)
- Shigella boydii serotype 4 (strain Sb227): pdxY (Q320Z3; by sequence model)
- Shigella dysenteriae serotype 1 (strain Sd197): pdxK (Q32DD5; by sequence model); pdxY (Q32FD7; by sequence model)
- Shigella flexneri: pdxK (Q83K78; by sequence model); pdxY (Q83KY1; by sequence model)
- Shigella sonnei (strain Ss046): pdxK (Q3YZC3; by sequence model); pdxY (Q3Z1Z2; by sequence model)
- Staphylococcus aureus (strain COL): pdxK (Q5HI96)
- Staphylococcus epidermidis (strain ATCC 12228 / FDA PCI 1200): pdxK (Q8CTQ7)
- Staphylococcus epidermidis (strain ATCC 35984 / DSM 28319 / BCRC 17069 / CCUG 31568 / BM 3577 / RP62A): pdxK (Q5HRG7)
- Treponema pallidum (strain DSM 117211 / Nichols): pdxK (O83153)
- Vibrio campbellii (strain ATCC BAA-1116): pdxY (A7N5Q6; by sequence model)
- Vibrio parahaemolyticus serotype O3:K6 (strain RIMD 2210633): pdxY (Q87FP6; by sequence model)
- Vibrio vulnificus (strain CMCP6): pdxY (Q8D4Q2; by sequence model)
- Vibrio vulnificus (strain YJ016): pdxY (Q7MGA4; by sequence model)
- Yersinia pestis: pdxY (Q7CIR8; by sequence model)
- Yersinia pestis bv. Antiqua (strain Antiqua): pdxY (Q1C792; by sequence model)
- Yersinia pestis bv. Antiqua (strain Nepal516): pdxY (Q1CIM6; by sequence model)
- Yersinia pseudotuberculosis serotype I (strain IP32953): pdxY (Q66A50; by sequence model)

Literature: PMID:15249053, PMID:9537380, PMID:13773826, PMID:9924807, PMID:14973012

Enzyme classification: EC 2.7.1.35, pyridoxal kinase
Gene Ontology function: GO:0008478 pyridoxal kinase activity
Cross-references: EcoCyc PYRIDOXKIN-RXN; MetaCyc PYRIDOXKIN-RXN; Reactome R-HSA-964970.2; KEGG R00174
Rhea entry RHEA:10224.
